Complex: Sin3-Hdac1-Sds3 complex
Organism: Mus musculus
Source: CORUM 5.0

Subunits:
1. Hdac1
2. Sin3b
3. Suds3